Relations of Homo sapiens DIO2 in Comparative Toxicogenomics Database, through Pathway Commons
This database curates links between chemicals and genes. Its gene-to-gene pairs are inferred by rule, often only because both genes are linked to the same chemical, so the cited papers may not show a direct effect.

DIO2 catalyses a step that follows the step catalysed by DIO1 [PMID 17105838, 23397585, 26004626]; GH1 [PMID 17311540, 17324600, 23397585, 26004626].
DIO2 catalyses a step that precedes the step catalysed by DIO3 [PMID 7593630, 10403186, 11108274, 12586771, 12746313, 18339710 and 3 more]; SLC16A2 [PMID 23397585, 26004626, 28119167]; SULT1A1 [PMID 1400883, 7593630, 8126143, 9463486, 10199779, 10403186 and 10 more]; SULT4A1 [PMID 1400883, 7593630, 8126143, 9463486, 10199779, 10512730 and 6 more]; TSHB [PMID 11288978, 23397585, 26004626].
DIO2 changes the state of ALB [PMID 20039755, 21517007, 23397585, 26004626]; ANGPTL8 [PMID 23397585, 24262987, 26004626]; APP [PMID 23397585, 26004626]; AR [PMID 23397585, 26004626, 33049310]; CASP3 [PMID 23397585, 26004626, 32223187]; CDKN1A [PMID 22383522, 23397585, 26004626]; ESR1 [PMID 23397585, 26004626, 33049310]; ESR2 [PMID 23397585, 26004626, 33049310]; IL1B [PMID 23397585, 26004626, 32223187]; IL6 [PMID 23397585, 26004626, 32223187]; NCOA2 [PMID 11007966, 23397585, 26004626, 29146198, 31566444]; NCOR1 [PMID 22227104, 23397585, 26004626]; NCOR2 [PMID 22227104, 23397585, 26004626]; NR1I2 [PMID 23397585, 26004626, 33049310]; PCNA [PMID 22383522, 23397585, 26004626]; PLIN3 [PMID 23397585, 24262987, 26004626]; POLD3 [PMID 22383522, 23397585, 26004626]; PPARG [PMID 23397585, 26004626, 33049310]; SERPINA7 [PMID 20804816, 21517007, 23397585, 26004626]; THRA [PMID 7589780, 11806713, 17532181, 22086976, 23397585, 23402801 and 8 more]; THRB [PMID 8137729, 11007966, 11806713, 13129501, 15598685, 16627555 and 14 more]; TNF [PMID 23397585, 26004626, 32223187]; TTR [PMID 12649043, 13129501, 16627555, 17553549, 19033396, 20039755 and 4 more].
DIO2 controls consumption of Thyroxine [PMID 11108274, 11425850, 16728495, 23397585, 26004626].
DIO2 controls production of 3,3',5-triiodo-L-thyronine [PMID 23397585, 26004626].
DIO2 has its expression controlled by INS [PMID 28628672]; NOG [PMID 27188386]; RELA [PMID 16728495].
DIO2 is affected by (-)-epigallocatechin 3-gallate [PMID 22079256]; 17beta-estradiol [PMID 17404688, 19484750, 20660070, 20823114, 21795739]; 2,2',4,4'-Tetrabromodiphenyl ether [PMID 26004626]; 2-Ethylhexyl acrylate [PMID 30561685]; 3-isobutyl-1-methyl-7H-xanthine [PMID 28628672]; 4,5-dichloro-2-n-octyl-3(2H)-isothiazolone [PMID 30561685]; 4-nonylphenol [PMID 23626723]; 4-tert-octylphenol [PMID 23626723]; 5-azacytidine [PMID 20823114]; 6alpha-methylprednisolone [PMID 19192274]; 8-Br-cAMP [PMID 11425850]; 9-cis-retinoic acid [PMID 36805303]; Archazolid B [PMID 25218289]; Arsenic [PMID 32525701]; Aurothioglucose; BKM120 [PMID 36139627]; Bisphenol A diglycidyl ether [PMID 30561685]; Didecyldimethylammonium [PMID 30561685]; GW 7647 [PMID 19036883]; Iopanoic acid [PMID 35179606]; Lactic Acid [PMID 30851411]; Licochalcone B [PMID 33647349]; N(alpha)-methyl-L-tryptophan [PMID 31054353]; N-benzyloxycarbonyl-L-leucyl-L-leucyl-L-leucinal [PMID 11425850, 26004626, 37330034]; Resveratrol [PMID 17327447].
DIO2 is affected by S-(1,2-dichlorovinyl)-L-cysteine [PMID 35811015]; Selenium [PMID 11425850]; Thyroxine [PMID 11425850]; Triiodothyronine, Reverse [PMID 26004626]; Vitamin E [PMID 19244175]; aflatoxin B1 [PMID 22100608, 27153756]; all-trans-retinoic acid [PMID 36805303]; alpha-hexylcinnamaldehyde [PMID 30561685]; alpha-linolenic acid [PMID 30561685]; atrazine [PMID 18461179, 29505797]; benzo[a]pyrene [PMID 22178795, 27901495]; benzo[a]pyrene diol epoxide I [PMID 19150397, 20018196, 20382639]; bis(2-ethylhexyl) phthalate [PMID 32201330, 35354077]; bisphenol A [PMID 25181051, 28167136, 28628672, 29275510, 30099086, 30816183 and 2 more]; bisphenol F [PMID 28628672]; boron nitride [PMID 30644070]; bucladesine [PMID 20823114]; butein [PMID 17327447]; cannabidiol [PMID 33244087]; captafol [PMID 30561685]; chlordecone [PMID 30561685]; chlorothalonil [PMID 30561685]; cholesterol [PMID 30545937]; ciglitazone [PMID 19036883]; cisplatin [PMID 27392435].
DIO2 is affected by cycloheximide [PMID 11425850, 26004626]; decabromodiphenyl ether [PMID 21901812, 23899252, 30844666, 34166751, 37330034]; dexamethasone [PMID 28628672]; dinocap [PMID 30561685]; dorsomorphin [PMID 27188386]; doxorubicin [PMID 29803840]; fipronil [PMID 30561685]; fisetin [PMID 17327447]; fluazinam [PMID 30561685]; formaldehyde [PMID 28937961]; hydramethylnon [PMID 30561685]; indometacin [PMID 28628672]; kaempferol [PMID 17327447]; lactacystin [PMID 11425850]; linoleic acid [PMID 30561685]; lipopolysaccharide [PMID 16728495, 21068073, 35811015]; masoprocol [PMID 30561685]; medroxyprogesterone acetate [PMID 20823114, 20843944]; methyltrioctylammonium chloride [PMID 30561685]; mifepristone [PMID 17584828]; mono(2-ethylhexyl) phthalate [PMID 36695872]; nickel sulfate [PMID 22714537]; octhilinone [PMID 30561685]; phenethyl isothiocyanate [PMID 26678675]; phenylmercury acetate [PMID 27188386].
DIO2 is affected by phthalaldehyde [PMID 30561685]; pioglitazone [PMID 19036883]; potassium chromate [PMID 22079256]; prednisolone [PMID 19192274]; progesterone [PMID 17404688, 20660070]; quercetin [PMID 17327447]; quinoxyfen [PMID 30561685]; silicon dioxide [PMID 25895662]; sodium arsenite [PMID 26057477, 34032870, 36209798, 37682722]; sotorasib [PMID 36139627]; sulfasalazine [PMID 16728495, 21068073]; sulforaphane [PMID 31838189]; temozolomide [PMID 31758290]; trametinib [PMID 36139627]; triflumizole [PMID 30561685]; troglitazone [PMID 19036883]; tungsten molecular entity [PMID 28666766]; valproic acid [PMID 29154799]; xanthohumol [PMID 30561685]; zoledronic acid [PMID 24714768]; zoxamide [PMID 30561685].
DIO2 is in a complex with SQSTM1; USP33; WSB1.